Enzyme class EC 7.2.3.-: Translocases > Catalysing the translocation of inorganic cations > Linked to the hydrolysis of diphosphate

Members:

- EC 7.2.3.1: Na(+)-exporting diphosphatase. Na(+)(in) + diphosphate + H2O = Na(+)(out) + 2 phosphate + H(+)
